Parkinson’s disease (PD)
Thinking Outside the Box (and Arrow): Current Themes in Striatal Dysfunction in Movement Disorders. Joshua L. Plotkin, et al. Neuroscientist. 2019 Aug;25(4):359-379. PMC6529282, F2

Parkinson’s disease (PD). Loss of dopamine weakens the direct pathway and strengthens the indirect pathway, leading to elevated inhibitory outflow from the basal ganglia (BG).

Text mining of the figure suggests these Homo sapiens genes: GPI, GYPE, EEF1A2
